MFS transporter, NHS family, xanthosine permease
KEGG ortholog K11537
Symbol: xapB

Functional classification:
  KEGG Orthology (KO) > Brite Hierarchies > Protein families: signaling and cellular processes > Transporters
  Transporters > Major facilitator superfamily (MFS) > Sugar transporters > Nucleoside:H+ symporter (NHS) family

Genes in model organisms:
  Escherichia coli K-12 MG1655: xapB

Cross-references:
  COG: COG0477
  TC: 2.A.1.10.2

References:
  Norholm MH and Dandanell G. Specificity and topology of the Escherichia coli xanthosine permease, a representative of the NHS subfamily of the major facilitator superfamily. J Bacteriol 183:4900-4 (2001) PMID:11466294
